Pathway: Calvin cycle
Organism: Nicotiana tabacum (Common tobacco)

Class: Carbohydrate biosynthesis

Member: Glyceraldehyde-3-phosphate dehydrogenase A, chloroplastic, gene GAPA, UniProt P09043, EC 1.2.1.13
  D-glyceraldehyde 3-phosphate + phosphate + NADP(+) = (2R)-3-phospho-glyceroyl phosphate + NADPH + H(+) [RHEA:10296]
  Location: Plastid, chloroplast
Member: Glyceraldehyde-3-phosphate dehydrogenase B, chloroplastic, gene GAPB, UniProt P09044, EC 1.2.1.13
  D-glyceraldehyde 3-phosphate + phosphate + NADP(+) = (2R)-3-phospho-glyceroyl phosphate + NADPH + H(+) [RHEA:10296]
  Location: Plastid, chloroplast
Member: Phosphoglycerate kinase, chloroplastic, UniProt Q42961, EC 2.7.2.3
  (2R)-3-phosphoglycerate + ATP = (2R)-3-phospho-glyceroyl phosphate + ADP [RHEA:14801]
  Cofactors: Mg(2+)
  Location: Plastid, chloroplast
